Curated chemical-gene interactions, Comparative Toxicogenomics Database (part 25 of 37)
Organism: Homo sapiens

- [NOG protein co-treated with the compound co-treated with dorsomorphin co-treated with 4-(5-benzo(1,3)dioxol-5-yl-4-pyridin-2-yl-1H-imidazol-2-yl)benzamide] results in decreased expression of POU2F1 mRNA (PMID 27188386)
- [NOG protein co-treated with the compound co-treated with dorsomorphin co-treated with 4-(5-benzo(1,3)dioxol-5-yl-4-pyridin-2-yl-1H-imidazol-2-yl)benzamide] results in decreased expression of POU3F1 mRNA (PMID 27188386)
- [NOG protein co-treated with the compound co-treated with dorsomorphin co-treated with 4-(5-benzo(1,3)dioxol-5-yl-4-pyridin-2-yl-1H-imidazol-2-yl)benzamide] results in decreased expression of POU4F1 mRNA (PMID 27188386)
- [NOG protein co-treated with the compound co-treated with dorsomorphin co-treated with 4-(5-benzo(1,3)dioxol-5-yl-4-pyridin-2-yl-1H-imidazol-2-yl)benzamide] results in decreased expression of PPFIA4 mRNA (PMID 27188386)
- [NOG protein co-treated with the compound co-treated with dorsomorphin co-treated with 4-(5-benzo(1,3)dioxol-5-yl-4-pyridin-2-yl-1H-imidazol-2-yl)benzamide] results in decreased expression of PPIE mRNA (PMID 27188386)
- [NOG protein co-treated with the compound co-treated with dorsomorphin co-treated with 4-(5-benzo(1,3)dioxol-5-yl-4-pyridin-2-yl-1H-imidazol-2-yl)benzamide] results in decreased expression of PPIL6 mRNA (PMID 27188386)
- [NOG protein co-treated with the compound co-treated with dorsomorphin co-treated with 4-(5-benzo(1,3)dioxol-5-yl-4-pyridin-2-yl-1H-imidazol-2-yl)benzamide] results in decreased expression of PPM1A mRNA (PMID 27188386)
- [NOG protein co-treated with the compound co-treated with dorsomorphin co-treated with 4-(5-benzo(1,3)dioxol-5-yl-4-pyridin-2-yl-1H-imidazol-2-yl)benzamide] results in decreased expression of PPOX mRNA (PMID 27188386)
- [NOG protein co-treated with the compound co-treated with dorsomorphin co-treated with 4-(5-benzo(1,3)dioxol-5-yl-4-pyridin-2-yl-1H-imidazol-2-yl)benzamide] results in decreased expression of PPP1R17 mRNA (PMID 27188386)
- [NOG protein co-treated with the compound co-treated with dorsomorphin co-treated with 4-(5-benzo(1,3)dioxol-5-yl-4-pyridin-2-yl-1H-imidazol-2-yl)benzamide] results in decreased expression of PPP1R3E mRNA (PMID 27188386)
- [NOG protein co-treated with the compound co-treated with dorsomorphin co-treated with 4-(5-benzo(1,3)dioxol-5-yl-4-pyridin-2-yl-1H-imidazol-2-yl)benzamide] results in decreased expression of PPP1R9A mRNA (PMID 27188386)
- [NOG protein co-treated with the compound co-treated with dorsomorphin co-treated with 4-(5-benzo(1,3)dioxol-5-yl-4-pyridin-2-yl-1H-imidazol-2-yl)benzamide] results in decreased expression of PPP2R5E mRNA (PMID 27188386)
- [NOG protein co-treated with the compound co-treated with dorsomorphin co-treated with 4-(5-benzo(1,3)dioxol-5-yl-4-pyridin-2-yl-1H-imidazol-2-yl)benzamide] results in decreased expression of PPP4R2 mRNA (PMID 27188386)
- [NOG protein co-treated with the compound co-treated with dorsomorphin co-treated with 4-(5-benzo(1,3)dioxol-5-yl-4-pyridin-2-yl-1H-imidazol-2-yl)benzamide] results in decreased expression of PPP5D1P mRNA (PMID 27188386)
- [NOG protein co-treated with the compound co-treated with dorsomorphin co-treated with 4-(5-benzo(1,3)dioxol-5-yl-4-pyridin-2-yl-1H-imidazol-2-yl)benzamide] results in decreased expression of PRDM16 mRNA (PMID 27188386)
- [NOG protein co-treated with the compound co-treated with dorsomorphin co-treated with 4-(5-benzo(1,3)dioxol-5-yl-4-pyridin-2-yl-1H-imidazol-2-yl)benzamide] results in decreased expression of PRELID3A mRNA (PMID 27188386)
- [NOG protein co-treated with the compound co-treated with dorsomorphin co-treated with 4-(5-benzo(1,3)dioxol-5-yl-4-pyridin-2-yl-1H-imidazol-2-yl)benzamide] results in decreased expression of PRKACB mRNA (PMID 27188386)
- [NOG protein co-treated with the compound co-treated with dorsomorphin co-treated with 4-(5-benzo(1,3)dioxol-5-yl-4-pyridin-2-yl-1H-imidazol-2-yl)benzamide] results in decreased expression of PRMT1 mRNA (PMID 27188386)
- [NOG protein co-treated with the compound co-treated with dorsomorphin co-treated with 4-(5-benzo(1,3)dioxol-5-yl-4-pyridin-2-yl-1H-imidazol-2-yl)benzamide] results in decreased expression of PROCA1 mRNA (PMID 27188386)
- [NOG protein co-treated with the compound co-treated with dorsomorphin co-treated with 4-(5-benzo(1,3)dioxol-5-yl-4-pyridin-2-yl-1H-imidazol-2-yl)benzamide] results in decreased expression of PROK2 mRNA (PMID 27188386)
- [NOG protein co-treated with the compound co-treated with dorsomorphin co-treated with 4-(5-benzo(1,3)dioxol-5-yl-4-pyridin-2-yl-1H-imidazol-2-yl)benzamide] results in decreased expression of PRORSD1P mRNA (PMID 27188386)
- [NOG protein co-treated with the compound co-treated with dorsomorphin co-treated with 4-(5-benzo(1,3)dioxol-5-yl-4-pyridin-2-yl-1H-imidazol-2-yl)benzamide] results in decreased expression of PRR14L mRNA (PMID 27188386)
- [NOG protein co-treated with the compound co-treated with dorsomorphin co-treated with 4-(5-benzo(1,3)dioxol-5-yl-4-pyridin-2-yl-1H-imidazol-2-yl)benzamide] results in decreased expression of PRRG3 mRNA (PMID 27188386)
- [NOG protein co-treated with the compound co-treated with dorsomorphin co-treated with 4-(5-benzo(1,3)dioxol-5-yl-4-pyridin-2-yl-1H-imidazol-2-yl)benzamide] results in decreased expression of PRRT1 mRNA (PMID 27188386)
- [NOG protein co-treated with the compound co-treated with dorsomorphin co-treated with 4-(5-benzo(1,3)dioxol-5-yl-4-pyridin-2-yl-1H-imidazol-2-yl)benzamide] results in decreased expression of PRSS23 mRNA (PMID 27188386)
- [NOG protein co-treated with the compound co-treated with dorsomorphin co-treated with 4-(5-benzo(1,3)dioxol-5-yl-4-pyridin-2-yl-1H-imidazol-2-yl)benzamide] results in decreased expression of PRUNE2 mRNA (PMID 27188386)
- [NOG protein co-treated with the compound co-treated with dorsomorphin co-treated with 4-(5-benzo(1,3)dioxol-5-yl-4-pyridin-2-yl-1H-imidazol-2-yl)benzamide] results in decreased expression of PRXL2A mRNA (PMID 27188386)
- [NOG protein co-treated with the compound co-treated with dorsomorphin co-treated with 4-(5-benzo(1,3)dioxol-5-yl-4-pyridin-2-yl-1H-imidazol-2-yl)benzamide] results in decreased expression of PSMA3-AS1 mRNA (PMID 27188386)
- [NOG protein co-treated with the compound co-treated with dorsomorphin co-treated with 4-(5-benzo(1,3)dioxol-5-yl-4-pyridin-2-yl-1H-imidazol-2-yl)benzamide] results in decreased expression of PSMD11 mRNA (PMID 27188386)
- [NOG protein co-treated with the compound co-treated with dorsomorphin co-treated with 4-(5-benzo(1,3)dioxol-5-yl-4-pyridin-2-yl-1H-imidazol-2-yl)benzamide] results in decreased expression of PSTK mRNA (PMID 27188386)
- [NOG protein co-treated with the compound co-treated with dorsomorphin co-treated with 4-(5-benzo(1,3)dioxol-5-yl-4-pyridin-2-yl-1H-imidazol-2-yl)benzamide] results in decreased expression of PTBP1 mRNA (PMID 27188386)
- [NOG protein co-treated with the compound co-treated with dorsomorphin co-treated with 4-(5-benzo(1,3)dioxol-5-yl-4-pyridin-2-yl-1H-imidazol-2-yl)benzamide] results in decreased expression of PTCH1 mRNA (PMID 27188386)
- [NOG protein co-treated with the compound co-treated with dorsomorphin co-treated with 4-(5-benzo(1,3)dioxol-5-yl-4-pyridin-2-yl-1H-imidazol-2-yl)benzamide] results in decreased expression of PTGIS mRNA (PMID 27188386)
- [NOG protein co-treated with the compound co-treated with dorsomorphin co-treated with 4-(5-benzo(1,3)dioxol-5-yl-4-pyridin-2-yl-1H-imidazol-2-yl)benzamide] results in decreased expression of PTGR2 mRNA (PMID 27188386)
- [NOG protein co-treated with the compound co-treated with dorsomorphin co-treated with 4-(5-benzo(1,3)dioxol-5-yl-4-pyridin-2-yl-1H-imidazol-2-yl)benzamide] results in decreased expression of PTGR3 mRNA (PMID 27188386)
- [NOG protein co-treated with the compound co-treated with dorsomorphin co-treated with 4-(5-benzo(1,3)dioxol-5-yl-4-pyridin-2-yl-1H-imidazol-2-yl)benzamide] results in decreased expression of PTK2 mRNA (PMID 27188386)
- [NOG protein co-treated with the compound co-treated with dorsomorphin co-treated with 4-(5-benzo(1,3)dioxol-5-yl-4-pyridin-2-yl-1H-imidazol-2-yl)benzamide] results in decreased expression of PTP4A3 mRNA (PMID 27188386)
- [NOG protein co-treated with the compound co-treated with dorsomorphin co-treated with 4-(5-benzo(1,3)dioxol-5-yl-4-pyridin-2-yl-1H-imidazol-2-yl)benzamide] results in decreased expression of PTPN13 mRNA (PMID 27188386)
- [NOG protein co-treated with the compound co-treated with dorsomorphin co-treated with 4-(5-benzo(1,3)dioxol-5-yl-4-pyridin-2-yl-1H-imidazol-2-yl)benzamide] results in decreased expression of PTPN21 mRNA (PMID 27188386)
- [NOG protein co-treated with the compound co-treated with dorsomorphin co-treated with 4-(5-benzo(1,3)dioxol-5-yl-4-pyridin-2-yl-1H-imidazol-2-yl)benzamide] results in decreased expression of PTPN5 mRNA (PMID 27188386)
- [NOG protein co-treated with the compound co-treated with dorsomorphin co-treated with 4-(5-benzo(1,3)dioxol-5-yl-4-pyridin-2-yl-1H-imidazol-2-yl)benzamide] results in decreased expression of PTPRD mRNA (PMID 27188386)
- [NOG protein co-treated with the compound co-treated with dorsomorphin co-treated with 4-(5-benzo(1,3)dioxol-5-yl-4-pyridin-2-yl-1H-imidazol-2-yl)benzamide] results in decreased expression of PTPRJ mRNA (PMID 27188386)
- [NOG protein co-treated with the compound co-treated with dorsomorphin co-treated with 4-(5-benzo(1,3)dioxol-5-yl-4-pyridin-2-yl-1H-imidazol-2-yl)benzamide] results in decreased expression of PTPRN2 mRNA (PMID 27188386)
- [NOG protein co-treated with the compound co-treated with dorsomorphin co-treated with 4-(5-benzo(1,3)dioxol-5-yl-4-pyridin-2-yl-1H-imidazol-2-yl)benzamide] results in decreased expression of PTPRS mRNA (PMID 27188386)
- [NOG protein co-treated with the compound co-treated with dorsomorphin co-treated with 4-(5-benzo(1,3)dioxol-5-yl-4-pyridin-2-yl-1H-imidazol-2-yl)benzamide] results in decreased expression of PTPRZ1 mRNA (PMID 27188386)
- [NOG protein co-treated with the compound co-treated with dorsomorphin co-treated with 4-(5-benzo(1,3)dioxol-5-yl-4-pyridin-2-yl-1H-imidazol-2-yl)benzamide] results in decreased expression of PTX3 mRNA (PMID 27188386)
- [NOG protein co-treated with the compound co-treated with dorsomorphin co-treated with 4-(5-benzo(1,3)dioxol-5-yl-4-pyridin-2-yl-1H-imidazol-2-yl)benzamide] results in decreased expression of PURG mRNA (PMID 27188386)
- [NOG protein co-treated with the compound co-treated with dorsomorphin co-treated with 4-(5-benzo(1,3)dioxol-5-yl-4-pyridin-2-yl-1H-imidazol-2-yl)benzamide] results in decreased expression of PWWP3A mRNA (PMID 27188386)
- [NOG protein co-treated with the compound co-treated with dorsomorphin co-treated with 4-(5-benzo(1,3)dioxol-5-yl-4-pyridin-2-yl-1H-imidazol-2-yl)benzamide] results in decreased expression of PYCR2 mRNA (PMID 27188386)
- [NOG protein co-treated with the compound co-treated with dorsomorphin co-treated with 4-(5-benzo(1,3)dioxol-5-yl-4-pyridin-2-yl-1H-imidazol-2-yl)benzamide] results in decreased expression of R3HDM2 mRNA (PMID 27188386)
- [NOG protein co-treated with the compound co-treated with dorsomorphin co-treated with 4-(5-benzo(1,3)dioxol-5-yl-4-pyridin-2-yl-1H-imidazol-2-yl)benzamide] results in decreased expression of RAB11FIP3 mRNA (PMID 27188386)
- [NOG protein co-treated with the compound co-treated with dorsomorphin co-treated with 4-(5-benzo(1,3)dioxol-5-yl-4-pyridin-2-yl-1H-imidazol-2-yl)benzamide] results in decreased expression of RAB18 mRNA (PMID 27188386)
- [NOG protein co-treated with the compound co-treated with dorsomorphin co-treated with 4-(5-benzo(1,3)dioxol-5-yl-4-pyridin-2-yl-1H-imidazol-2-yl)benzamide] results in decreased expression of RAB33A mRNA (PMID 27188386)
- [NOG protein co-treated with the compound co-treated with dorsomorphin co-treated with 4-(5-benzo(1,3)dioxol-5-yl-4-pyridin-2-yl-1H-imidazol-2-yl)benzamide] results in decreased expression of RABGEF1 mRNA (PMID 27188386)
- [NOG protein co-treated with the compound co-treated with dorsomorphin co-treated with 4-(5-benzo(1,3)dioxol-5-yl-4-pyridin-2-yl-1H-imidazol-2-yl)benzamide] results in decreased expression of RAD54B mRNA (PMID 27188386)
- [NOG protein co-treated with the compound co-treated with dorsomorphin co-treated with 4-(5-benzo(1,3)dioxol-5-yl-4-pyridin-2-yl-1H-imidazol-2-yl)benzamide] results in decreased expression of RANBP17 mRNA (PMID 27188386)
- [NOG protein co-treated with the compound co-treated with dorsomorphin co-treated with 4-(5-benzo(1,3)dioxol-5-yl-4-pyridin-2-yl-1H-imidazol-2-yl)benzamide] results in decreased expression of RARRES1 mRNA (PMID 27188386)
- [NOG protein co-treated with the compound co-treated with dorsomorphin co-treated with 4-(5-benzo(1,3)dioxol-5-yl-4-pyridin-2-yl-1H-imidazol-2-yl)benzamide] results in decreased expression of RASA2 mRNA (PMID 27188386)
- [NOG protein co-treated with the compound co-treated with dorsomorphin co-treated with 4-(5-benzo(1,3)dioxol-5-yl-4-pyridin-2-yl-1H-imidazol-2-yl)benzamide] results in decreased expression of RASD1 mRNA (PMID 27188386)
- [NOG protein co-treated with the compound co-treated with dorsomorphin co-treated with 4-(5-benzo(1,3)dioxol-5-yl-4-pyridin-2-yl-1H-imidazol-2-yl)benzamide] results in decreased expression of RASSF10 mRNA (PMID 27188386)
- [NOG protein co-treated with the compound co-treated with dorsomorphin co-treated with 4-(5-benzo(1,3)dioxol-5-yl-4-pyridin-2-yl-1H-imidazol-2-yl)benzamide] results in decreased expression of RAX mRNA (PMID 27188386)
- [NOG protein co-treated with the compound co-treated with dorsomorphin co-treated with 4-(5-benzo(1,3)dioxol-5-yl-4-pyridin-2-yl-1H-imidazol-2-yl)benzamide] results in decreased expression of RB1-DT mRNA (PMID 27188386)
- [NOG protein co-treated with the compound co-treated with dorsomorphin co-treated with 4-(5-benzo(1,3)dioxol-5-yl-4-pyridin-2-yl-1H-imidazol-2-yl)benzamide] results in decreased expression of RBAK mRNA (PMID 27188386)
- [NOG protein co-treated with the compound co-treated with dorsomorphin co-treated with 4-(5-benzo(1,3)dioxol-5-yl-4-pyridin-2-yl-1H-imidazol-2-yl)benzamide] results in decreased expression of RBBP4 mRNA (PMID 27188386)
- [NOG protein co-treated with the compound co-treated with dorsomorphin co-treated with 4-(5-benzo(1,3)dioxol-5-yl-4-pyridin-2-yl-1H-imidazol-2-yl)benzamide] results in decreased expression of RBM12B mRNA (PMID 27188386)
- [NOG protein co-treated with the compound co-treated with dorsomorphin co-treated with 4-(5-benzo(1,3)dioxol-5-yl-4-pyridin-2-yl-1H-imidazol-2-yl)benzamide] results in decreased expression of RBM12 mRNA (PMID 27188386)
- [NOG protein co-treated with the compound co-treated with dorsomorphin co-treated with 4-(5-benzo(1,3)dioxol-5-yl-4-pyridin-2-yl-1H-imidazol-2-yl)benzamide] results in decreased expression of RBM24 mRNA (PMID 27188386)
- [NOG protein co-treated with the compound co-treated with dorsomorphin co-treated with 4-(5-benzo(1,3)dioxol-5-yl-4-pyridin-2-yl-1H-imidazol-2-yl)benzamide] results in decreased expression of RBM25 mRNA (PMID 27188386)
- [NOG protein co-treated with the compound co-treated with dorsomorphin co-treated with 4-(5-benzo(1,3)dioxol-5-yl-4-pyridin-2-yl-1H-imidazol-2-yl)benzamide] results in decreased expression of RBM26 mRNA (PMID 27188386)
- [NOG protein co-treated with the compound co-treated with dorsomorphin co-treated with 4-(5-benzo(1,3)dioxol-5-yl-4-pyridin-2-yl-1H-imidazol-2-yl)benzamide] results in decreased expression of RBM8A mRNA (PMID 27188386)
- [NOG protein co-treated with the compound co-treated with dorsomorphin co-treated with 4-(5-benzo(1,3)dioxol-5-yl-4-pyridin-2-yl-1H-imidazol-2-yl)benzamide] results in decreased expression of RCBTB2 mRNA (PMID 27188386)
- [NOG protein co-treated with the compound co-treated with dorsomorphin co-treated with 4-(5-benzo(1,3)dioxol-5-yl-4-pyridin-2-yl-1H-imidazol-2-yl)benzamide] results in decreased expression of RCOR2 mRNA (PMID 27188386)
- [NOG protein co-treated with the compound co-treated with dorsomorphin co-treated with 4-(5-benzo(1,3)dioxol-5-yl-4-pyridin-2-yl-1H-imidazol-2-yl)benzamide] results in decreased expression of RDM1 mRNA (PMID 27188386)
- [NOG protein co-treated with the compound co-treated with dorsomorphin co-treated with 4-(5-benzo(1,3)dioxol-5-yl-4-pyridin-2-yl-1H-imidazol-2-yl)benzamide] results in decreased expression of RELB mRNA (PMID 27188386)
- [NOG protein co-treated with the compound co-treated with dorsomorphin co-treated with 4-(5-benzo(1,3)dioxol-5-yl-4-pyridin-2-yl-1H-imidazol-2-yl)benzamide] results in decreased expression of RERE mRNA (PMID 27188386)
- [NOG protein co-treated with the compound co-treated with dorsomorphin co-treated with 4-(5-benzo(1,3)dioxol-5-yl-4-pyridin-2-yl-1H-imidazol-2-yl)benzamide] results in decreased expression of REXO6P mRNA (PMID 27188386)
- [NOG protein co-treated with the compound co-treated with dorsomorphin co-treated with 4-(5-benzo(1,3)dioxol-5-yl-4-pyridin-2-yl-1H-imidazol-2-yl)benzamide] results in decreased expression of RFFL mRNA (PMID 27188386)
- [NOG protein co-treated with the compound co-treated with dorsomorphin co-treated with 4-(5-benzo(1,3)dioxol-5-yl-4-pyridin-2-yl-1H-imidazol-2-yl)benzamide] results in decreased expression of RFPL2 mRNA (PMID 27188386)
- [NOG protein co-treated with the compound co-treated with dorsomorphin co-treated with 4-(5-benzo(1,3)dioxol-5-yl-4-pyridin-2-yl-1H-imidazol-2-yl)benzamide] results in decreased expression of RFPL3 mRNA (PMID 27188386)
- [NOG protein co-treated with the compound co-treated with dorsomorphin co-treated with 4-(5-benzo(1,3)dioxol-5-yl-4-pyridin-2-yl-1H-imidazol-2-yl)benzamide] results in decreased expression of RFPL3S mRNA (PMID 27188386)
- [NOG protein co-treated with the compound co-treated with dorsomorphin co-treated with 4-(5-benzo(1,3)dioxol-5-yl-4-pyridin-2-yl-1H-imidazol-2-yl)benzamide] results in decreased expression of RFX3 mRNA (PMID 27188386)
- [NOG protein co-treated with the compound co-treated with dorsomorphin co-treated with 4-(5-benzo(1,3)dioxol-5-yl-4-pyridin-2-yl-1H-imidazol-2-yl)benzamide] results in decreased expression of RGMA mRNA (PMID 27188386)
- [NOG protein co-treated with the compound co-treated with dorsomorphin co-treated with 4-(5-benzo(1,3)dioxol-5-yl-4-pyridin-2-yl-1H-imidazol-2-yl)benzamide] results in decreased expression of RHNO1 mRNA (PMID 27188386)
- [NOG protein co-treated with the compound co-treated with dorsomorphin co-treated with 4-(5-benzo(1,3)dioxol-5-yl-4-pyridin-2-yl-1H-imidazol-2-yl)benzamide] results in decreased expression of RHOBTB1 mRNA (PMID 27188386)
- [NOG protein co-treated with the compound co-treated with dorsomorphin co-treated with 4-(5-benzo(1,3)dioxol-5-yl-4-pyridin-2-yl-1H-imidazol-2-yl)benzamide] results in decreased expression of RHOU mRNA (PMID 27188386)
- [NOG protein co-treated with the compound co-treated with dorsomorphin co-treated with 4-(5-benzo(1,3)dioxol-5-yl-4-pyridin-2-yl-1H-imidazol-2-yl)benzamide] results in decreased expression of RIMKLB mRNA (PMID 27188386)
- [NOG protein co-treated with the compound co-treated with dorsomorphin co-treated with 4-(5-benzo(1,3)dioxol-5-yl-4-pyridin-2-yl-1H-imidazol-2-yl)benzamide] results in decreased expression of RIPPLY1 mRNA (PMID 27188386)
- [NOG protein co-treated with the compound co-treated with dorsomorphin co-treated with 4-(5-benzo(1,3)dioxol-5-yl-4-pyridin-2-yl-1H-imidazol-2-yl)benzamide] results in decreased expression of RIT1 mRNA (PMID 27188386)
- [NOG protein co-treated with the compound co-treated with dorsomorphin co-treated with 4-(5-benzo(1,3)dioxol-5-yl-4-pyridin-2-yl-1H-imidazol-2-yl)benzamide] results in decreased expression of RMC1 mRNA (PMID 27188386)
- [NOG protein co-treated with the compound co-treated with dorsomorphin co-treated with 4-(5-benzo(1,3)dioxol-5-yl-4-pyridin-2-yl-1H-imidazol-2-yl)benzamide] results in decreased expression of RMP64 mRNA (PMID 27188386)
- [NOG protein co-treated with the compound co-treated with dorsomorphin co-treated with 4-(5-benzo(1,3)dioxol-5-yl-4-pyridin-2-yl-1H-imidazol-2-yl)benzamide] results in decreased expression of RMST mRNA (PMID 27188386)
- [NOG protein co-treated with the compound co-treated with dorsomorphin co-treated with 4-(5-benzo(1,3)dioxol-5-yl-4-pyridin-2-yl-1H-imidazol-2-yl)benzamide] results in decreased expression of RND1 mRNA (PMID 27188386)
- [NOG protein co-treated with the compound co-treated with dorsomorphin co-treated with 4-(5-benzo(1,3)dioxol-5-yl-4-pyridin-2-yl-1H-imidazol-2-yl)benzamide] results in decreased expression of RND2 mRNA (PMID 27188386)
- [NOG protein co-treated with the compound co-treated with dorsomorphin co-treated with 4-(5-benzo(1,3)dioxol-5-yl-4-pyridin-2-yl-1H-imidazol-2-yl)benzamide] results in decreased expression of RNF130 mRNA (PMID 27188386)
- [NOG protein co-treated with the compound co-treated with dorsomorphin co-treated with 4-(5-benzo(1,3)dioxol-5-yl-4-pyridin-2-yl-1H-imidazol-2-yl)benzamide] results in decreased expression of RNF44 mRNA (PMID 27188386)
- [NOG protein co-treated with the compound co-treated with dorsomorphin co-treated with 4-(5-benzo(1,3)dioxol-5-yl-4-pyridin-2-yl-1H-imidazol-2-yl)benzamide] results in decreased expression of RNFT2 mRNA (PMID 27188386)
- [NOG protein co-treated with the compound co-treated with dorsomorphin co-treated with 4-(5-benzo(1,3)dioxol-5-yl-4-pyridin-2-yl-1H-imidazol-2-yl)benzamide] results in decreased expression of RNLS mRNA (PMID 27188386)
- [NOG protein co-treated with the compound co-treated with dorsomorphin co-treated with 4-(5-benzo(1,3)dioxol-5-yl-4-pyridin-2-yl-1H-imidazol-2-yl)benzamide] results in decreased expression of RNPC3 mRNA (PMID 27188386)
- [NOG protein co-treated with the compound co-treated with dorsomorphin co-treated with 4-(5-benzo(1,3)dioxol-5-yl-4-pyridin-2-yl-1H-imidazol-2-yl)benzamide] results in decreased expression of ROM1 mRNA (PMID 27188386)
- [NOG protein co-treated with the compound co-treated with dorsomorphin co-treated with 4-(5-benzo(1,3)dioxol-5-yl-4-pyridin-2-yl-1H-imidazol-2-yl)benzamide] results in decreased expression of RPAIN mRNA (PMID 27188386)
- [NOG protein co-treated with the compound co-treated with dorsomorphin co-treated with 4-(5-benzo(1,3)dioxol-5-yl-4-pyridin-2-yl-1H-imidazol-2-yl)benzamide] results in decreased expression of RPL31 mRNA (PMID 27188386)
- [NOG protein co-treated with the compound co-treated with dorsomorphin co-treated with 4-(5-benzo(1,3)dioxol-5-yl-4-pyridin-2-yl-1H-imidazol-2-yl)benzamide] results in decreased expression of RPL37 mRNA (PMID 27188386)
- [NOG protein co-treated with the compound co-treated with dorsomorphin co-treated with 4-(5-benzo(1,3)dioxol-5-yl-4-pyridin-2-yl-1H-imidazol-2-yl)benzamide] results in decreased expression of RPRD1A mRNA (PMID 27188386)
- [NOG protein co-treated with the compound co-treated with dorsomorphin co-treated with 4-(5-benzo(1,3)dioxol-5-yl-4-pyridin-2-yl-1H-imidazol-2-yl)benzamide] results in decreased expression of RPRD2 mRNA (PMID 27188386)
- [NOG protein co-treated with the compound co-treated with dorsomorphin co-treated with 4-(5-benzo(1,3)dioxol-5-yl-4-pyridin-2-yl-1H-imidazol-2-yl)benzamide] results in decreased expression of RPS15A mRNA (PMID 27188386)
- [NOG protein co-treated with the compound co-treated with dorsomorphin co-treated with 4-(5-benzo(1,3)dioxol-5-yl-4-pyridin-2-yl-1H-imidazol-2-yl)benzamide] results in decreased expression of RPS15 mRNA (PMID 27188386)
- [NOG protein co-treated with the compound co-treated with dorsomorphin co-treated with 4-(5-benzo(1,3)dioxol-5-yl-4-pyridin-2-yl-1H-imidazol-2-yl)benzamide] results in decreased expression of RSF1 mRNA (PMID 27188386)
- [NOG protein co-treated with the compound co-treated with dorsomorphin co-treated with 4-(5-benzo(1,3)dioxol-5-yl-4-pyridin-2-yl-1H-imidazol-2-yl)benzamide] results in decreased expression of RSPO2 mRNA (PMID 27188386)
- [NOG protein co-treated with the compound co-treated with dorsomorphin co-treated with 4-(5-benzo(1,3)dioxol-5-yl-4-pyridin-2-yl-1H-imidazol-2-yl)benzamide] results in decreased expression of RTN1 mRNA (PMID 27188386)
- [NOG protein co-treated with the compound co-treated with dorsomorphin co-treated with 4-(5-benzo(1,3)dioxol-5-yl-4-pyridin-2-yl-1H-imidazol-2-yl)benzamide] results in decreased expression of RTN4RL1 mRNA (PMID 27188386)
- [NOG protein co-treated with the compound co-treated with dorsomorphin co-treated with 4-(5-benzo(1,3)dioxol-5-yl-4-pyridin-2-yl-1H-imidazol-2-yl)benzamide] results in decreased expression of RWDD2A mRNA (PMID 27188386)
- [NOG protein co-treated with the compound co-treated with dorsomorphin co-treated with 4-(5-benzo(1,3)dioxol-5-yl-4-pyridin-2-yl-1H-imidazol-2-yl)benzamide] results in decreased expression of RYR3 mRNA (PMID 27188386)
- [NOG protein co-treated with the compound co-treated with dorsomorphin co-treated with 4-(5-benzo(1,3)dioxol-5-yl-4-pyridin-2-yl-1H-imidazol-2-yl)benzamide] results in decreased expression of S100PBP mRNA (PMID 27188386)
- [NOG protein co-treated with the compound co-treated with dorsomorphin co-treated with 4-(5-benzo(1,3)dioxol-5-yl-4-pyridin-2-yl-1H-imidazol-2-yl)benzamide] results in decreased expression of SALL1 mRNA (PMID 27188386)
- [NOG protein co-treated with the compound co-treated with dorsomorphin co-treated with 4-(5-benzo(1,3)dioxol-5-yl-4-pyridin-2-yl-1H-imidazol-2-yl)benzamide] results in decreased expression of SALL2 mRNA (PMID 27188386)
- [NOG protein co-treated with the compound co-treated with dorsomorphin co-treated with 4-(5-benzo(1,3)dioxol-5-yl-4-pyridin-2-yl-1H-imidazol-2-yl)benzamide] results in decreased expression of SALL3 mRNA (PMID 27188386)
- [NOG protein co-treated with the compound co-treated with dorsomorphin co-treated with 4-(5-benzo(1,3)dioxol-5-yl-4-pyridin-2-yl-1H-imidazol-2-yl)benzamide] results in decreased expression of SALL4 mRNA (PMID 27188386)
- [NOG protein co-treated with the compound co-treated with dorsomorphin co-treated with 4-(5-benzo(1,3)dioxol-5-yl-4-pyridin-2-yl-1H-imidazol-2-yl)benzamide] results in decreased expression of SAT2 mRNA (PMID 27188386)
- [NOG protein co-treated with the compound co-treated with dorsomorphin co-treated with 4-(5-benzo(1,3)dioxol-5-yl-4-pyridin-2-yl-1H-imidazol-2-yl)benzamide] results in decreased expression of SBNO1 mRNA (PMID 27188386)
- [NOG protein co-treated with the compound co-treated with dorsomorphin co-treated with 4-(5-benzo(1,3)dioxol-5-yl-4-pyridin-2-yl-1H-imidazol-2-yl)benzamide] results in decreased expression of SCAF4 mRNA (PMID 27188386)
- [NOG protein co-treated with the compound co-treated with dorsomorphin co-treated with 4-(5-benzo(1,3)dioxol-5-yl-4-pyridin-2-yl-1H-imidazol-2-yl)benzamide] results in decreased expression of SCAI mRNA (PMID 27188386)
- [NOG protein co-treated with the compound co-treated with dorsomorphin co-treated with 4-(5-benzo(1,3)dioxol-5-yl-4-pyridin-2-yl-1H-imidazol-2-yl)benzamide] results in decreased expression of SCARA3 mRNA (PMID 27188386)
- [NOG protein co-treated with the compound co-treated with dorsomorphin co-treated with 4-(5-benzo(1,3)dioxol-5-yl-4-pyridin-2-yl-1H-imidazol-2-yl)benzamide] results in decreased expression of SCCPDH mRNA (PMID 27188386)
- [NOG protein co-treated with the compound co-treated with dorsomorphin co-treated with 4-(5-benzo(1,3)dioxol-5-yl-4-pyridin-2-yl-1H-imidazol-2-yl)benzamide] results in decreased expression of SCOC-AS1 mRNA (PMID 27188386)
- [NOG protein co-treated with the compound co-treated with dorsomorphin co-treated with 4-(5-benzo(1,3)dioxol-5-yl-4-pyridin-2-yl-1H-imidazol-2-yl)benzamide] results in decreased expression of SCUBE2 mRNA (PMID 27188386)
- [NOG protein co-treated with the compound co-treated with dorsomorphin co-treated with 4-(5-benzo(1,3)dioxol-5-yl-4-pyridin-2-yl-1H-imidazol-2-yl)benzamide] results in decreased expression of SCUBE3 mRNA (PMID 27188386)
- [NOG protein co-treated with the compound co-treated with dorsomorphin co-treated with 4-(5-benzo(1,3)dioxol-5-yl-4-pyridin-2-yl-1H-imidazol-2-yl)benzamide] results in decreased expression of SCYL1 mRNA (PMID 27188386)
- [NOG protein co-treated with the compound co-treated with dorsomorphin co-treated with 4-(5-benzo(1,3)dioxol-5-yl-4-pyridin-2-yl-1H-imidazol-2-yl)benzamide] results in decreased expression of SDCBP2-AS1 mRNA (PMID 27188386)
- [NOG protein co-treated with the compound co-treated with dorsomorphin co-treated with 4-(5-benzo(1,3)dioxol-5-yl-4-pyridin-2-yl-1H-imidazol-2-yl)benzamide] results in decreased expression of SDHAF4 mRNA (PMID 27188386)
- [NOG protein co-treated with the compound co-treated with dorsomorphin co-treated with 4-(5-benzo(1,3)dioxol-5-yl-4-pyridin-2-yl-1H-imidazol-2-yl)benzamide] results in decreased expression of SDK2 mRNA (PMID 27188386)
- [NOG protein co-treated with the compound co-treated with dorsomorphin co-treated with 4-(5-benzo(1,3)dioxol-5-yl-4-pyridin-2-yl-1H-imidazol-2-yl)benzamide] results in decreased expression of SDSL mRNA (PMID 27188386)
- [NOG protein co-treated with the compound co-treated with dorsomorphin co-treated with 4-(5-benzo(1,3)dioxol-5-yl-4-pyridin-2-yl-1H-imidazol-2-yl)benzamide] results in decreased expression of SEC14L2 mRNA (PMID 27188386)
- [NOG protein co-treated with the compound co-treated with dorsomorphin co-treated with 4-(5-benzo(1,3)dioxol-5-yl-4-pyridin-2-yl-1H-imidazol-2-yl)benzamide] results in decreased expression of SEC24B-AS1 mRNA (PMID 27188386)
- [NOG protein co-treated with the compound co-treated with dorsomorphin co-treated with 4-(5-benzo(1,3)dioxol-5-yl-4-pyridin-2-yl-1H-imidazol-2-yl)benzamide] results in decreased expression of SEC61A2 mRNA (PMID 27188386)
- [NOG protein co-treated with the compound co-treated with dorsomorphin co-treated with 4-(5-benzo(1,3)dioxol-5-yl-4-pyridin-2-yl-1H-imidazol-2-yl)benzamide] results in decreased expression of SEMA3A mRNA (PMID 27188386)

Compound: Valproic Acid (MeSH D014635)
